Receptor: Cd14
Organism: Mus musculus
Protein name: Monocyte differentiation antigen CD14

Ligands in cell-cell communication lists:
1. Fstl1 (Follistatin-related protein 1): listed by ConnectomeDB2025, Yuzwa 2016; inferred from the human pair; PMID 22265692
2. Fstl5 (Follistatin-related protein 5): listed by Yuzwa 2016
3. Itga4+Itgb1: listed by Baccin 2020; membrane ligand; curators' verdict: correct; PMID 17274987
4. S100a9 (Protein S100-A9): listed by ConnectomeDB2025; inferred from the human pair; PMID 27228163